Integument-Specific Transcriptional Regulation in the Mid-Stage of Flax Seed Development Influences the Release of Mucilage and the Seed Oil Content
Integument-Specific Transcriptional Regulation in the Mid-Stage of Flax Seed Development Influences the Release of Mucilage and the Seed Oil Content. Fabien Miart, et al. Cells. 2021 Oct;10(10):2677. PMC8534900, F9

Simplified conceptual model of the possible interactions between the mucilage, FA and GA metabolisms during flax seed tissues development. The most relevant results of this study from our multidisciplinary approach are shown in the diagram, including carbon allocation and mechanical forces from the pressure exerted by the embryo on the SCE. The red arrows indicate that not more carbon allocations between both tissues through the symplasmic pathways are not supposed to exist anymore at 10 DPA. The most relevant tissues- and development stage-specific events are merged in the dark grey and grey boxes. The color code of the red bars indicates the importance of the transcriptional regulation processes for each specific biosynthetic pathway. Phenotypes of the RILs used in this study and corresponding to the mucilage-released as well as FAs contents and the seed size and shape are reported at the end of the seed development (right).
